MYH10: pathway-derived functional interactions
Reactome functional interaction network. Organism: Homo sapiens.

- MYH10 is acted on by [catalysis] CIT, MYLK, PAK2, RAC1, RHOA, RHOB, RHOC, ROCK1, ROCK2.
- MYH10 is acted on by [expression control] ATF1, CREB1, PBX3.
- MYH10 is functionally linked, without direction, to [catalysis, inhibition] PPP1CB, PPP1R12A, PPP1R12B.
- MYH10 is functionally linked, without direction, to [same complex, shared input] ACTA1, ACTA2, ACTB, ACTBL2, ACTC1, ACTG1, ACTG2, ACTR1A, ACTR1B.
- MYH10 is functionally linked, without direction, to [same complex] MYL12B, MYL6, MYL9.
- MYH10 is functionally linked, without direction, to [same reaction] CALM3.
- MYH10 is inhibited by (-) [inhibition] PAK1.